Target: SPATA8
Organism: Homo sapiens
Identifier: Q6RVD6
Protein name: Spermatogenesis-associated protein 8

Regulation collected from pathway and interaction resources:
Binding partners, no direction known: MDFI [HuRI, IntAct; PMID 25416956, 32296183]

Intercellular roles and location: intracellular